Organism: Mus musculus

Ligands in cell-cell communication lists:
- [this receptor]: listed by CellChatDB v2, ConnectomeDB2025; PCDH signalling; cell-cell contact; PMID 35253643, 32694982, 25171406

Receptor: Pcdhga7